Caryoptin
KEGG compound C09070

## Properties
Formula: C26H36O9
Exact mass: 492.2359
Mol weight: 492.56

## Classification
Phytochemical compounds > Terpenoids > Diterpenoids (C20) > Clerodanes

## Cross-references
CAS: 50645-63-1
PubChem: 11262
ChEBI: 3443
KNApSAcK: C00003411
J-GLOBAL: J37.177G
